# 2,3,4,5-Tetrachlorobiphenyl
KEGG compound C14362
Also called: PCB 61

Properties:
  Formula: C12H6Cl4
  Exact mass: 289.9224
  Mol weight: 291.98

Cross-references:
  CAS: 33284-53-6
  PubChem: 17395362
  ChEBI: 34221
  NIKKAJI: J150.410J
